Pathway analysis on SNPs that affect gene expression and drug response
Pharmacogenomic characterization of gemcitabine response – a framework for data integration to enable personalized medicine. Michael Harris, et al. Pharmacogenet Genomics. 2014 Feb;24(2):81-93. PMC3888473, F4

Pathway analysis on SNPs that affect gene expression and drug response. (a) a CHST3 network; (b) a PPARD network; (c–e) a CYP450 network. Entities highlighted in yellow indicate the gene where the SNP is located. Entities highlighted in orange indicate genes from the probes. The legend shows the different types of entities and relationships. GWAS, genome-wide association studies; SNP, single-nucleotide polymorphism.

Text mining of the figure suggests these Homo sapiens genes: RPS15A, CYP2D6, PPARD, CHST3, ACHE, CYP3A4, NR3C1, VTN, SP1, TP53, MIR199A1, MIR148A, SLC24A3, SLCO4C1, CYP4F12, SLCO1B1, HNRNPA2B1, TNF, HNRNPU, HNRNPC, NR1H4, FETUB
